Organism: Saccharomyces cerevisiae S288C
EC: 3.5.3.1

Reactions catalysed
L-Arginine + Water => Ornithine + Urea

Enzyme or complex: arginase (Arginase, mitochondrial, CAR1, UniProt P00812)